Pathway figure: Dietary plant protein modulates metabolic mechanisms in Pacific white shrimp via nutrient-sensing pathways
Paper: Replacing fishmeal with composite plant protein meal affects nutrient metabolism via mTOR signaling pathway of Pacific white shrimp (Litopenaeus vannamei). Ranran Zhao, et al. Anim Nutr. 2025 Dec;23(NA). PMC12657758, F5

Caption: Dietary plant protein modulates metabolic mechanisms in Pacific white shrimp via nutrient-sensing pathways. This figure contrasts the effects of adequate fishmeal diets versus high plant protein diets in this regulatory process. Adequate fishmeal activates the mTOR signaling pathway and suppresses GCN2/AMPK pathways, supporting protein synthesis and balanced lipid metabolism. High plant protein diets inhibit mTOR signaling, while activating GCN2 and AMPK signaling pathways. This signaling shift induces lipid deposition in the hepatopancreas. Green arrows represent pathway activation; red arrows (with blocked ends) represent pathway inhibition. mTOR = mechanistic target of rapamycin; GCN2 = general control non-derepressible 2; AMPK = AMP-activated protein kinase; p70S6K = p70 ribosomal protein S6 kinase; 4E-BP1 = eukaryotic initiation factor 4E-binding protein 1; eIF2α = eukaryotic initiation factor-2α. The circled “P” (upper right) indicates protein phosphorylation
